Caption: Schematic representation of the JAK-STAT pathway. The cytokine receptor induces activation of JAKs after cytokine stimulation following the phosphorylation of STATs. Furthermore, phosphorylated STATs undergo dimerization and translocate to the nucleus to activate target gene transcription. Genetic aberration in JAKs provoke serious diseases such as PV, ET, PMF as well as cancer.SOCS, suppressors of cytokine signaling; PI3K, phosphatidyl inositol 3 kinase; Akt, protein kinase B; FOXO, Forkhead box protein O; mTOR, mammalian target of rapamycin.
Paper: Cytokine Signaling in Tumor Progression. Myungmi Lee, et al. Immune Netw. 2017 Aug;17(4):214-227. PMC5577299, F2
Pathway figure: The JAK-STAT pathway
